Automatic matches of the figure's words to Homo sapiens gene names (unchecked): CD4, CXCR3, TBX21, CCR5, CCL20, CCR6, STAT6, IL16, JAK1, STAT1, FOXP3, JAK2, STAT3, TYK2, MTOR, IL33

Caption: Molecular mechanisms of granulomatous inflammation for sarcoidosis; Antigen-presenting cells, like macrophages and dendritic cells, initiate phagocytosis of antigens. Dysregulation of autophagy and phagocytic lysosomal pathways alters macrophage function, leading to aggregation and granuloma formation. Inflammatory cytokines such as IFN-γ, IL-2 are linked to the increase of effector TH1 cells that activate classically activated macrophages(M1). Interleukin-17-producing T helper (Th17) cells can differentiate into IFN-γ-producing Th17 (Th17.1) cells when stimulated by IL-12 and IFN-γ. Th17.1 cells express CC chemokine receptor 6 (CCR6) (Th17 receptor) and CXC chemokine receptor (CXCR) 3 (Th1 receptor), secreting IL-17A or IFN-γ. Treg cells modulate inflammation through direct interactions or by secreting cytokines like IL-10 and transforming growth factor β (TGF-β). IL-33 can modulate Treg function via the mammalian target of rapamycin (mTOR)1 signaling pathway, and cytokines such as IFN-γ regulate the JAK signaling pathway, thereby influencing granuloma formation
Paper: Sarcoidosis: molecular mechanisms and therapeutic strategies. Danfeng Xu, et al. Mol Biomed. 2025 Dec;6(NA). PMC11794924, F3
Pathway figure: Molecular mechanisms of granulomatous inflammation for sarcoidosis; Antigen-presenting cells, like macrophages and dendritic cells, initiate phagocytosis of antigens
